Reaction: propanoate (MNXM1094052) + H(+) (MNXM1) + 1-propanol (MNXM6396) = propyl propanoate (MNXM99935) + H2O (WATER)
Mass and charge balanced.

The same reaction in each source database:
- SABIO-RK: H2O + Propyl propanoate = Propanoate + 1-Propanol

Names: arylesterase
EC numbers: 3.1.1.2 (arylesterase)
Source identifiers: SABIO-RK 15959
MetaNetX MNXR195315
